MNXR149668: acetyl-CoA:tropine O-acetyltransferase

Reaction: acetyl-CoA + tropine = H(+) + Acetylpseudotropine + CoA
Mass and charge balanced.
Compounds:
- acetyl-CoA (MNXM1104266; chebi:57288), C23H34N7O17P3S, charge -4, SMILES CC(=O)SCCNC(=O)CCNC(=O)[C@H](O)C(C)(C)COP(=O)([O-])OP(=O)([O-])OC[C@H]1O[C@@H](N2C=NC3=C2N=CN=C3N)[C@H](O)[C@@H]1OP(=O)([O-])[O-]
- tropine (MNXM733338; chebi:57554), C8H16NO, charge 1, SMILES C[NH+]1[C@@H]2CC[C@H]1C[C@@H](O)C2
- H(+) (MNXM1; mnx:PROTON), H, charge 1, SMILES [H+]
- Acetylpseudotropine (MNXM65130; chebi:31167), C10H17NO2, charge 0, SMILES CC(=O)OC1CC2CCC(C1)N2C
- CoA (MNXM727276; chebi:57287), C21H32N7O16P3S, charge -4, SMILES CC(C)(COP(=O)([O-])OP(=O)([O-])OC[C@H]1O[C@@H](N2C=NC3=C2N=CN=C3N)[C@H](O)[C@@H]1OP(=O)([O-])[O-])[C@@H](O)C(=O)NCCC(=O)NCCS
EC numbers: 2.3.1.185 (tropine acyltransferase)

The same reaction in each source database:
- ModelSEED rxn14332 (acetyl-CoA:tropine O-acetyltransferase; R06735): Acetyl-CoA + Tropine = CoA + Acetyltropine
